Compound: (5,12,13-Triaza-indeno[1,2-b]anthracen-13-yl)-acetic acid ethyl ester
KEGG compound C11568

Properties
- Formula: C22H17N3O2
- Exact mass: 355.1321
- Mol weight: 355.3893

Cross-references
- PubChem: 13733
- ChEBI: 235
- NIKKAJI: J1.679.149K
